# DSP mutation
KEGG variant 1832v1, Homo sapiens
Type: Loss of function
Gene: DSP  desmoplakin isoform I

Variations:
mutations; OmimVar: 125647

Networks:
Cytoskeleton in muscle cells (nt06539)
Cornified envelope formation (nt06545)
Cadherin signaling (nt06549)

Diseases:
Arrhythmogenic right ventricular cardiomyopathy (H00293)
Striate palmoplantar keratoderma (H00717)
Dilated cardiomyopathy with woolly hair, keratoderma, and tooth agenesis (H00893)
Epidermolysis bullosa (H01737)
Carvajal syndrome (H02094)

References:
Yuan ZY et al. Desmoplakin and clinical manifestations of desmoplakin cardiomyopathy. Chin Med J (Engl) 134:1771-1779 (2021) doi:10.1097/CM9.0000000000001581
Shoda T et al. Desmoplakin and periplakin genetically and functionally contribute to eosinophilic esophagitis. Nat Commun 12:6795 (2021) doi:10.1038/s41467-021-26939-9
